5-guanidino-2-oxopentanoate decarboxylase
Rhea reaction RHEA:11340

Enzyme classification: EC 4.1.1.75, 5-guanidino-2-oxopentanoate decarboxylase
Equation: 5-guanidino-2-oxopentanoate + H(+) = 4-guanidinobutanal + CO2
Left side:
- 5-guanidino-2-oxopentanoate [5-guanidino-2-oxopentanoic acid zwitterion]: CHEBI:58489; formula C6H11N3O3, charge 0; SMILES NC(=[NH2+])NCCCC(=O)C(=O)[O-]
- H(+) [hydron]: CHEBI:15378; formula H, charge 1; SMILES [H+]
Right side:
- 4-guanidinobutanal [4-guanidiniumylbutanal]: CHEBI:57854; formula C5H12N3O, charge 1; SMILES NC(=[NH2+])NCCCC=O
- CO2 [carbon dioxide]: CHEBI:16526; formula CO2, charge 0; SMILES O=C=O
Reaction SMILES (left to right): NC(=[NH2+])NCCCC(=O)C(=O)[O-].[H+]>>[H]C(=O)CCCNC(N)=[NH2+].O=C=O
Status: approved, chemically balanced.
Gene Ontology function: GO:0047435 5-guanidino-2-oxopentanoate decarboxylase activity
Cross-references: MetaCyc 4.1.1.75-RXN; KEGG R03178

Enzymes curated in Swiss-Prot (1 proteins, 1 organisms):
- Pseudomonas aeruginosa (strain ATCC 15692 / DSM 22644 / CIP 104116 / JCM 14847 / LMG 12228 / 1C / PRS 101 / PAO1): aruI, Probable 2-ketoarginine decarboxylase AruI (Q9HUI8)

Literature: PMID:17416670, PMID:237915
